Pathway: L-valine biosynthesis
Organism: Bordetella avium (strain 197N)

Class: Amino-acid biosynthesis

Sub-pathway: L-valine from pyruvate
Step 2 of 4: Ketol-acid reductoisomerase (NADP(+)), gene ilvC (BAV2671), UniProt Q2KWH7, EC 1.1.1.86
  (2R)-2,3-dihydroxy-3-methylbutanoate + NADP(+) = (2S)-2-acetolactate + NADPH + H(+) [RHEA:22068]
  (2R,3R)-2,3-dihydroxy-3-methylpentanoate + NADP(+) = (S)-2-ethyl-2-hydroxy-3-oxobutanoate + NADPH + H(+) [RHEA:13493]
  Cofactors: Mg(2+)
  Function: Involved in the biosynthesis of branched-chain amino acids (BCAA). Catalyzes an alkyl-migration followed by a ketol-acid reduction of (S)-2-acetolactate (S2AL) to yield (R)-2,3-dihydroxy-isovalerate. In the isomerase reaction, S2AL is rearranged via a Mg-dependent methyl migration to produce 3-hydroxy-3-methyl-2-ketobutyrate (HMKB). In the reductase reaction, this 2-ketoacid undergoes a metal-dependent reduction by NADPH to yield (R)-2,3-dihydroxy-isovalerate.
  Evidence for the pathway: by sequence model
Step 3 of 4: Dihydroxy-acid dehydratase, gene ilvD (BAV0317), UniProt Q2KZT7, EC 4.2.1.9
  (2R)-2,3-dihydroxy-3-methylbutanoate => 3-methyl-2-oxobutanoate + H2O [RHEA:24809]
  (2R,3R)-2,3-dihydroxy-3-methylpentanoate => (S)-3-methyl-2-oxopentanoate + H2O [RHEA:27694]
  Cofactors: [2Fe-2S] cluster, Mg(2+)
  Function: Functions in the biosynthesis of branched-chain amino acids. Catalyzes the dehydration of (2R,3R)-2,3-dihydroxy-3-methylpentanoate (2,3-dihydroxy-3-methylvalerate) into 2-oxo-3-methylpentanoate (2-oxo-3-methylvalerate) and of (2R)-2,3-dihydroxy-3-methylbutanoate (2,3-dihydroxyisovalerate) into 2-oxo-3-methylbutanoate (2-oxoisovalerate), the penultimate precursor to L-isoleucine and L-valine, respectively.
  Evidence for the pathway: by sequence model
